Caption: a) Illustration of a droplet in the siphoning region. The siphoning region is created by separating the main channel and the parallel siphoning channels through a linear array of pillars that form small slit pathways. The hydraulic resistance of the slit pathways is large due to their small dimensions, preventing the droplets from deforming while enabling the oil phase to flow into the parallel siphoning channels. The slit pathway dimensions are derived from the Laplace deformation pressure (Equation 3) and indicate the likelihood of the droplet deforming through the slit pathway. The droplet radii of curvature, R1 and R2, are used to determine the Laplace pressure gradient of the droplet as it interfaces with the slit pathways. The Laplace pressure difference between points P1 and P2, denoted as ΔPLap12, governs the droplet's forward trajectory. If ΔPLap12 is greater than the pressure differences between points P1 and P3 or P1 and P4 (ΔPLap13 and ΔPLap14, respectively), the droplet proceeds along the main channel. Conversely, if ΔPLap13 or ΔPLap14 exceeds ΔPLap12, the droplet will deform and divert into the slit pathways. b) Hydraulic resistance, determined by the geometric design of the siphoning region, guides the flow path of the droplets. i) The resistance to entering the siphoning channel is greater than the resistance of the main channel, promoting movement through the desired pathway. ii) The resistance to enter the siphoning channel is less than that of the main channel, droplets will deform and pass through the slit pathways into the undesired siphoning channels. iii) As multiple droplets accumulate in the siphoning region, the increased downstream pressure raises the likelihood of deformation into the siphoning channels. To maintain continuous droplet flow along the main path, the input hydraulic pressure must be sufficiently increased to overcome the rising hydraulic resistance due to droplet accumulation
Paper: Multi‐Material Droplet‐Based Hydrogel Threads for Extrusion 3D Printing. Dor Tillinger, et al. Small Methods. 2025 Nov 02;10(5). PMC12972237, F2
Pathway figure: a) Illustration of a droplet in the siphoning region
